A biochemical reaction

Equation
5-(3,4-Diacetoxybut-1-ynyl)-2,2'-bithiophene + H2O <=> 5-(3-Hydroxy-4-acetoxybut-1-ynyl)-2,2'-bithiophene + Acetate

Compounds
* H2O (C00001, H2O)
* Acetate (C00033, C2H4O2)
* 5-(3,4-Diacetoxybut-1-ynyl)-2,2'-bithiophene (C04606, C16H14O4S2)
* 5-(3-Hydroxy-4-acetoxybut-1-ynyl)-2,2'-bithiophene (C04711, C14H12O3S2)

Substrate-product pairs
* 5-(3,4-Diacetoxybut-1-ynyl)-2,2'-bithiophene / 5-(3-Hydroxy-4-acetoxybut-1-ynyl)-2,2'-bithiophene (RC00037)
* Acetate / 5-(3,4-Diacetoxybut-1-ynyl)-2,2'-bithiophene (RC00094)

Name of this reaction: 5-(3,4-diacetoxybut-1-ynyl)-2,2'-bithiophene acetylhydrolase
KEGG reaction R04525

Enzymes
* 5-(3,4-diacetoxybut-1-ynyl)-2,2'-bithiophene deacetylase (EC 3.1.1.66)

Cross-references
* RHEA: 16316
